formaldehyde oxidation VII (THF pathway)

Organisms with evidence: Homo sapiens, Neomoorella thermoacetica, Bacillus methanolicus, Escherichia coli str. K-12 substr. MG1655, Mycoplasmoides pneumoniae M129, Methylorubrum extorquens AM1, Lathyrus oleraceus
Source: MetaCyc

Reactions in order:
1. formaldehyde + a tetrahydrofolate => a 5,10-methylenetetrahydrofolate + H2O (EC 2.1.2; RXN-2881; spontaneous)
2. a 5,10-methylenetetrahydrofolate + NADP+ <=> a 5,10-methenyltetrahydrofolate + NADPH (EC 1.5.1.5; METHYLENETHFDEHYDROG-NADP-RXN)
   enzyme: NADP-dependent methylenetetrahydrofolate dehydrogenase, gene not recorded (protein FolD)
   enzyme: methylenetetrahydrofolate dehydrogenase [Homo sapiens], encoded by MTHFD1 (P11586)
   enzyme: NADP+-dependent methylenetetrahydrofolate dehydrogenase [Moorella thermoacetica], encoded by folD (Moth_1516); inhibited by NAD+ (competitive)
   enzyme: methylenetetrahydrofolate dehydrogenase [Bacillus methanolicus], encoded by folD (I3EAB7)
   enzyme: methylenetetrahydrofolate dehydrogenase [Escherichia coli], encoded by folD (b0529); inhibited by 10-formyl-tetrahydrofolate mono-L-glutamate, ATP (competitive), tris, GTP, IMP, 2-mercaptoethanol; located in cytosol
   enzyme: methylenetetrahydrofolate dehydrogenase, gene not recorded (protein methylenetetrahydrofolate dehydrogenase subunit); inhibited by ATP
   enzyme: methylenetetrahydrofolate dehydrogenase [Mycoplasma pneumoniae], encoded by folD (MPN_017)
   enzyme: NADP-dependent methylene tetrahydrofolate dehydrogenase [Methylobacterium extorquens], encoded by mtdA (MexAM1_META1p1728)
   enzyme: 5,10-methylenetetrahydrofolate:NADP+ oxidoreductase, gene not recorded (protein CYC subunits)
   enzyme: methylenetetrahydrofolate dehydrogenase, encoded by folD
   enzyme: methylenetetrahydrofolate dehydrogenase [Pisum sativum], encoded by AF030516; located in cytosol
3. a 5,10-methenyltetrahydrofolate + H2O <=> an N10-formyltetrahydrofolate + H+ (EC 3.5.4.9; METHENYLTHFCYCLOHYDRO-RXN)
   enzyme: methenyltetrahydrofolate cyclohydrolase [Escherichia coli], encoded by folD (b0529); inhibited by 10-formyl-tetrahydrofolate mono-L-glutamate (competitive); located in cytosol
   enzyme: methenyltetrahydrofolate cyclohydrolase [Moorella thermoacetica], encoded by folD (Moth_1516)
   enzyme: methenyltetrahydrofolate cyclohydrolase [Homo sapiens], encoded by MTHFD2 (P13995); located in mitochondrion
   enzyme: methenyl tetrahydrofolate cyclohydrolase [Methylobacterium extorquens], encoded by fchA (MexAM1_META1p1729)
   enzyme: 5,10-methenyl-tetrahydropteroyl-[γ-Glu] 5-hydrolase (decyclizing), gene not recorded (protein CYC subunits); inhibited by 7,8-dihydrofolate monoglutamate (competitive)
   enzyme: methenyl tetrahydrofolate cyclohydrolase, gene not recorded (protein FolD)
   enzyme: methenyltetrahydrofolate cyclohydrolase [Bacillus methanolicus], encoded by folD (I3EAB7)
   enzyme: methenyltetrahydrofolate cyclohydrolase [Homo sapiens], encoded by MTHFD1 (P11586)
   enzyme: methenyltetrahydrofolate cyclohydrolase [Mycoplasma pneumoniae], encoded by folD (MPN_017)
   enzyme: 5,10-methenyltetrahydrofolate 5-hydrolase (decyclizing), gene not recorded (protein CYC subunits)
   enzyme: methenyltetrahydrofolate cyclohydrolase, encoded by folD
   enzyme: methenyltetrahydrofolate cyclohydrolase [Pisum sativum], encoded by AF030516; located in cytosol
4. an N10-formyltetrahydrofolate + H2O => a tetrahydrofolate + formate + H+ (EC 3.5.1.10; FORMYLTHFDEFORMYL-RXN)
   enzyme: 10-formyltetrahydrofolate hydrolase [Homo sapiens], encoded by ALDH1L1 (O75891), ALDH1L2 (Q3SY69)
   enzyme: formyltetrahydrofolate deformylase [Escherichia coli], encoded by purU (b1232); activated by L-methionine; inhibited by glycine; located in cytosol

Genes (9): MTHFD1, folD, mtdA, AF030516, MTHFD2, fchA, ALDH1L1, purU, ALDH1L2

Identifier: PWY-7909
Pathway class: Formaldehyde Oxidation
Linked pathways: formate -> formate assimilation into 5,10-methylenetetrahydrofolate -> formate oxidation to CO2
Expected taxonomic range: Bacteria
